Organism: Bos taurus
Type: enzyme
General function: Energy production and conversion
Specific function: Core subunit of the mitochondrial membrane respiratory chain NADH dehydrogenase (Complex I) that is believed to belong to the minimal assembly required for catalysis. Complex I functions in the transfer of electrons from NADH to the respiratory chain. The immediate electron acceptor for the enzyme is believed to be ubiquinone.

## Associated metabolites
Ubiquinol; QH2; NADH; Ubiquinone; Ubiquinol-6

Protein: NADH-ubiquinone oxidoreductase chain 3 (gene ND3, UniProt Q7JAS9, BMDBP00293)